Relations of Homo sapiens GSTA1 in KEGG, through Pathway Commons
Pathway Commons derived these pairs by rule from the database's reactions. Any PMIDs belong to those reactions, and may not test the pair.

GSTA1 catalyses a step that follows the step catalysed by GLO1; HAGH [PMID 8431482].
GSTA1 catalyses a step that precedes the step catalysed by GLO1.